Ortholog: pancreatic endopeptidase E
KEGG ortholog K01345
Symbol: CELA3
EC: 3.4.21.70

Pathways:
* Pancreatic secretion (map04972)
* Protein digestion and absorption (map04974)

Functional classification:
* KEGG Orthology (KO) > Brite Hierarchies > Protein families: metabolism > Peptidases and inhibitors
* Enzymes > 3. Hydrolases > 3.4  Acting on peptide bonds (peptidases) > 3.4.21  Serine endopeptidases > 3.4.21.70  pancreatic endopeptidase E
* Peptidases and inhibitors > Serine peptidases > Family S1: chymotrypsin family

Genes in model organisms:
* Homo sapiens (human): CELA3A, CELA3B
* Mus musculus (house mouse): Cela3a, Cela3b
* Rattus norvegicus (rat): Cela3b

References:
* Shen WF et al. Primary structure of human pancreatic protease E determined by sequence analysis of the cloned mRNA. Biochemistry 26:3447-52 (1987) PMID:3477287
* Whitcomb DC and Lowe ME. Human pancreatic digestive enzymes. Dig Dis Sci 52:1-17 (2007) doi:10.1007/s10620-006-9589-z
